peracetic acid + H2O = acetate + H2O2 + H(+)
Rhea reaction RHEA:68392

Left side:
- peracetic acid: CHEBI:42530; formula C2H4O3, charge 0; SMILES CC(=O)OO
- H2O [water]: CHEBI:15377; formula H2O, charge 0; SMILES O
Right side:
- acetate: CHEBI:30089; formula C2H3O2, charge -1; SMILES CC(=O)[O-]
- H2O2 [hydrogen peroxide]: CHEBI:16240; formula H2O2, charge 0; SMILES OO
- H(+) [hydron]: CHEBI:15378; formula H, charge 1; SMILES [H+]
Reaction SMILES (left to right): CC(=O)OO.[H]O[H]>>CC(=O)[O-].[H]OO[H].[H+]
Status: approved, chemically balanced.
Specific form of: a percarboxylic acid + H2O = a carboxylate + H2O2 + H(+) (RHEA:68396)

Enzymes curated in Swiss-Prot (2 proteins, 2 organisms):
- Acinetobacter calcoaceticus: dch, Bifunctional esterase/perhydrolase DCH (Q83WC8; experimental; PMID:12542698)
- Pseudomonas fluorescens: estF, Arylesterase (P22862; experimental; PMID:15803517, PMID:20112920)

Literature: PMID:12542698
